galactolipase
Rhea reaction RHEA:13189

Enzyme classification: EC 3.1.1.26, galactolipase
Equation: a 1,2-diacyl-3-O-(beta-D-galactosyl)-sn-glycerol + 2 H2O = 3-beta-D-galactosyl-sn-glycerol + 2 a fatty acid + 2 H(+)
Left side:
- a 1,2-diacyl-3-O-(beta-D-galactosyl)-sn-glycerol [1,2-diacyl-3-β-D-galactosyl-sn-glycerol]: CHEBI:17615; formula C11H16O10R2, charge 0; SMILES [1*]C(=O)OC[C@H](CO[C@@H]1O[C@H](CO)[C@H](O)[C@H](O)[C@H]1O)OC([2*])=O
- 2 x H2O [water]: CHEBI:15377; formula H2O, charge 0; SMILES O
Right side:
- 3-beta-D-galactosyl-sn-glycerol [3-O-β-D-galactopyranosyl-sn-glycerol]: CHEBI:15754; formula C9H18O8, charge 0; SMILES OC[C@@H](O)CO[C@@H]1O[C@H](CO)[C@H](O)[C@H](O)[C@H]1O
- 2 x a fatty acid [fatty acid anion]: CHEBI:28868; formula CO2R, charge -1; SMILES *C(=O)[O-]
- 2 x H(+) [hydron]: CHEBI:15378; formula H, charge 1; SMILES [H+]
Reaction SMILES (left to right): [1*]C(=O)OC[C@H](CO[C@@H]1O[C@H](CO)[C@H](O)[C@H](O)[C@H]1O)OC([2*])=O.[H]O[H].[H]O[H]>>OC[C@@H](O)CO[C@@H]1O[C@H](CO)[C@H](O)[C@H](O)[C@H]1O.*C(=O)[O-].*C(=O)[O-].[H+].[H+]
Status: approved, chemically balanced.
Gene Ontology function: GO:0047714 galactolipase activity
Cross-references: MetaCyc GALACTOLIPASE-RXN; KEGG R03467
Comment: Multi-step reaction: RHEA:57084 and RHEA:57088

Enzymes curated in Swiss-Prot (11 proteins, 8 organisms):
- Arabidopsis thaliana (Mouse-ear cress): PLIP2, Phospholipase A1 PLIP2, chloroplastic (F4HXL0; physiological direction left-to-right; experimental; PMID:29666162); PLIP1, Phospholipase A1 PLIP1, chloroplastic (Q7Y220; experimental; PMID:28687655); PLIP3, Phospholipase A1 PLIP3, chloroplastic (Q940L4; physiological direction left-to-right; experimental; PMID:29666162); DGL, Galactolipase DONGLE, chloroplastic (Q9MA46; physiological direction left-to-right; experimental; PMID:19527719)
- Cavia porcellus (Guinea pig): PNLIPRP2, Pancreatic lipase-related protein 2 (P81139; physiological direction left-to-right; experimental; PMID:20083229, PMID:8939760)
- Homo sapiens (Human): PNLIPRP2, Pancreatic lipase-related protein 2 (P54317; physiological direction left-to-right; experimental; PMID:15287741, PMID:17401110, PMID:18702514, PMID:20083229)
- Rattus norvegicus (Rat): Pnliprp2, Pancreatic lipase-related protein 2 (P54318; physiological direction left-to-right; experimental; PMID:9822688)
- Bos taurus (Bovine): PNLIPRP2, Pancreatic lipase-related protein 2 (A5PK46; physiological direction left-to-right; by similarity)
- Mus musculus (Mouse): Pnliprp2, Pancreatic lipase-related protein 2 (P17892; physiological direction left-to-right; by similarity)
- Myocastor coypus (Coypu) (Mus coypus): PNLIPRP2, Pancreatic lipase-related protein 2 (Q64424; physiological direction left-to-right; by similarity)
- Sus scrofa (Pig): PNLIPRP2, Pancreatic lipase-related protein 2 (D7EZN2; physiological direction left-to-right; by similarity)

Literature: PMID:5784904
